# cytidine
Type: small molecule
Organism: Homo sapiens
Identifier: CHEBI:17562

Targets:
cytidine (small molecule) up-regulates the quantity of cytidine 5'-monophosphate(2-) (small molecule) as its precursor. PMID 35583288, PMID 27239701, PMID 11306702, PMID 20637175